# PNPLA2, patatin-like phospholipase domain containing 2 (Homo sapiens)

Lipid-related gene in the LIPID MAPS Proteome Database (LMP006638). Gene ID 57104. UniProt Q96AD5.

Synonyms: 1110001C14Rik; ATGL; PEDF-R; TTS-2.2; TTS2; iPLA2zeta
Alternate names: patatin-like phospholipase domain-containing protein 2; TTS2.2; desnutrin; IPLA2-zeta; triglyceride hydrolase; adipose triglyceride lipase; transport-secretion protein 2.2; pigment epithelium-derived factor; calcium-independent phospholipase A2; patatin-like phospholipase domain containing protein 2
Map Location: 11p15.5
EC Number: 3.1.1.3
Summary: This gene encodes an enzyme which catalyzes the first step in the hydrolysis of triglycerides in adipose tissue. Mutations in this gene are associated with neutral lipid storage disease with myopathy. [provided by RefSeq, Jul 2010]
Biophysicochemical Properties: pH dependence: Optimum pH is 7.5 with (1,2-dilinoleoyl)-phosphatidylcholine as substrate. ;
Catalytic Activity: Triacylglycerol + H(2)O = diacylglycerol + a carboxylate.
Disease: Neutral lipid storage disease with myopathy (NLSDM) [MIM
Disease: Note=Genetic variations in PNPLA2 may be associated with risk of diabetes mellitus type 2.
Enzyme Regulation: Inhibited by BEL ((E)-6-(bromomethylene)-3-(1- naphthalenyl)-2H-tetrahydropyran-2-one), a suicide substrate inhibitor. No differences in enzymatic activity that uses (1,2- dilinoleoyl)-phosphatidylcholine as substrate was detected in the presence or absence of ATP. Activated by ABHD5 and SERPINF1.
Function: Catalyzes the initial step in triglyceride hydrolysis in adipocyte and non-adipocyte lipid droplets. Also has acylglycerol transacylase activity. May act coordinately with LIPE/HLS within the lipolytic cascade. Regulates adiposome size and may be involved in the degradation of adiposomes. May play an important role in energy homeostasis. May play a role in the response of the organism to starvation, enhancing hydrolysis of triglycerides and providing free fatty acids to other tissues to be oxidized in situations of energy depletion. {ECO
Pathway: Glycerolipid metabolism; triacylglycerol degradation.
Ptm: Phosphorylation at Ser-404 by PKA is increased during fasting and moderate intensity exercise, and moderately increases lipolytic activity (By similarity). Phosphorylation at Ser-404 is increased upon beta-adrenergic stimulation. {ECO
Similarity: Contains 1 patatin domain.
Subcellular Location: Lipid droplet. Cell membrane; Single-pass type II membrane protein.
Subunit: Interacts with ABHD5; this association stimulates PNPLA2 triglyceride hydrolase activity (By similarity). Interacts with SERPINF1; interacts at one site of interaction. Despite a colocalization in lipid droplets, it probably does not interact with PLIN (By similarity). Interacts with PLIN5; prevents interaction with ABHD5 (By similarity).
Tissue Specificity: Highest expression in adipose tissue. Also detected in heart, skeletal muscle, and portions of the gastrointestinal tract. Detected in normal retina and retinoblastoma cells. Detected in retinal pigment epithelium and, at lower intensity, in the inner segments of photoreceptors and in the ganglion cell layer of the neural retina (at protein level). {ECO
KEGG pathways: Glycerolipid metabolism
Reactome pathways: Acyl chain remodeling of DAG and TAG
GO function: triglyceride lipase activity (ISS)
GO process: acylglycerol acyl-chain remodeling (TAS); glycerophospholipid biosynthetic process (TAS); lipid particle organization (IEA); lipid storage (IEA); negative regulation of sequestering of triglyceride (IDA); phospholipid metabolic process (TAS); positive regulation of triglyceride catabolic process (IDA); small molecule metabolic process (TAS); triglyceride catabolic process (IEA)
GO component: cytosol (IEA); endoplasmic reticulum membrane (TAS); integral component of membrane (IEA); intracellular membrane-bounded organelle (IDA); lipid particle (IDA); plasma membrane (IEA)
Domains: Acyl transferase/acyl hydrolase/lysophospholipase; Patatin/Phospholipase A2-related